mmu-miR-3057-3p
Mus musculus, miRTarBase

Content: experimentally tested microRNA to target interactions; genes are those of the organism named

Weak evidence from HITS-CLIP, PMID 19536157 (1):
Serpina1a

Weak evidence from HITS-CLIP, PMID 21258322 (19):
Btbd16, Btrc, Cmtm7, Crkl, Eid1, Gda, Grap2, Lrrc47, Milr1, Mlph, Mplkip, Nfkbia, Prkab2, Rdh13, Sh2d4a, Trim71, Wdr25, Zfp970, Zfp971

Weak evidence from HITS-CLIP, PMID 23142080 (4):
Med13l, Mnt, Rnf185, Zfp772

Weak evidence from HITS-CLIP, PMID 23597149 (1):
- Mob3c (MOB kinase activator 3C)

Weak evidence from HITS-CLIP, PMID 25083871 (4):
Ago4, Haus2, Mnat1, Tshz3
